KDO (cpd00875) in ModelSEED biochemistry

formula C8H13O8, charge -1, mass 237.0; SMILES O=C([O-])C(=O)C[C@@H](O)[C@@H](O)[C@H](O)[C@H](O)CO; InChIKey KYQCXUMVJGMDNG-SHUUEZRQSA-M

Synonyms: 2-Dehydro-3-deoxy-D-octonate; 2-dehydro-3-deoxy-D-octonate; 2-keto-3-deoxyoctonate; 3-Deoxy-D-manno-2-octulosonate; 3-Deoxy-D-manno-octulosonate; 3-Deoxy-D-mannooctulosonate; 3-Deoxyoctulosonic acid; 3-KDO

KEGG C01187; MetaCyc B-DMAN-OCT-2:6_1:A_2:KETO_3:D, CPD-19753, KDO; ChEBI 85986; BiGG kdo

Formed in:
- H2O + 3-Deoxy-D-manno-octulosonate8-phosphate <=> Phosphate + KDO (rxn02404, EC 3.1.3.45)
- H2O + 3-Deoxyoctulosonyl-lipopolysaccharide <=> KDO + LPS (rxn07021, EC 3.2.1.144)
- H2O + 3-Deoxyoctulosonyl-Lipopolysaccharides <=> KDO + Lipopolysaccharides (rxn17925, EC 3.2.1.144)
- H2O + kdo2-lipid a <=> KDO + KDO-lipid A (rxn22230, EC 3.2.1.144)
- KDO [inside] <=> KDO [outside] (rxn33022)
- PPi => CTP + KDO (rxn47793, EC 2.7.7.38)
- H2O + alpha-D-Kdo-(2->4)-alpha-D-Kdo-(2->6)-1-PEtN-lipid A (H. pylori) <=> KDO + alpha-D-Kdo-(2->6)-PEtN-lipid A (H. pylori) (rxn60302)
- KDO <=> KDO (rxn60793)
Consumed in:
- KDO <=> Pyruvate + D-Arabinose (rxn01151, EC 4.1.2.23)
- CTP + KDO => PPi + CMP-KDO (rxn02405, EC 2.7.7.38)
- KDO <=> Pyruvate + D-ARABINOSE (rxn18928, EC 4.1.2.23)
- O2 + KDO => H2O2 + (2R,4R,5R,6S)-2,4,5-trihydroxy-6-[(1S)-1-hydroxy-2-oxoethyl]oxane-2-carboxylate (rxn42042, EC 1.1.3.48)